Mercury
Bos taurus, Comparative Toxicogenomics Database, MeSH D008628

Mercury results in decreased activity of protein:
- G6PD, GAPDH (PMID 16752219)

Mercury results in increased activity of protein:
- G6PD, GAPDH (PMID 16752219)

Mercury binds to protein:
- ALB (PMID 12678813)

Mercury affects the folding of protein:
- AQP1 (PMID 20409470)

Interactions in context:
- Mercury affects the reaction [Catechin binds to ALB protein] (PMID 22024460)
- Mercury affects the reaction [taxifolin binds to ALB protein] (PMID 22301163)
- Mercury binds to and results in increased stability of ALB protein modified form (PMID 11770154)
- Mercury inhibits the reaction [AQP1 protein results in increased transport of Water] (PMID 20409470)

Effects on cell and tissue processes:
- Mercury results in decreased cell population proliferation, in Aorta, Endothelial Cells, Cells, Cultured (PMID 25420466)
